A KEGG ortholog group

## Diseases
- Spermatogenic failure (H01282)

## Functional classification
- KEGG Orthology (KO) > Brite Hierarchies > Protein families: signaling and cellular processes > Cilium and associated proteins
- Cilium and associated proteins > Motile cilia and associated proteins > Sperm associated proteins

Name of this ortholog: cilia- and flagella-associated protein 47
KEGG ortholog K25552
Symbol: CFAP47

## Genes in model organisms
- Homo sapiens (human): CFAP47
- Mus musculus (house mouse): Cfap47
- Rattus norvegicus (rat): Cfap47

## References
- Liu C et al. Deleterious variants in X-linked CFAP47 induce asthenoteratozoospermia and primary male infertility. Am J Hum Genet 108:309-323 (2021) doi:10.1016/j.ajhg.2021.01.002
